Glycogen biosynthesis in Rhodopseudomonas palustris (strain BisB18)

Class: Glycan biosynthesis

Member: Glycogen synthase, gene glgA (RPC_0612), UniProt Q21BQ1, EC 2.4.1.21
  [(1->4)-alpha-D-glucosyl](n) + ADP-alpha-D-glucose = [(1->4)-alpha-D-glucosyl](n+1) + ADP + H(+) [RHEA:18189]
  Evidence for the pathway: by sequence model
Member: 1,4-alpha-glucan branching enzyme GlgB, gene glgB (RPC_3680), UniProt Q210H1, EC 2.4.1.18
  Transfers a segment of a (1->4)-alpha-D-glucan chain to a primary hydroxy group in a similar glucan chain.
  Evidence for the pathway: by sequence model
Member: Glucose-1-phosphate adenylyltransferase, gene glgC (RPC_0611), UniProt Q21BQ2, EC 2.7.7.27
  alpha-D-glucose 1-phosphate + ATP + H(+) = ADP-alpha-D-glucose + diphosphate [RHEA:12120]
  Evidence for the pathway: by sequence model
